A drug group

[Class]
- Antifungal
- DG01883  Imidazole antifungal

This drug group is Isoconazole.
KEGG drug group DG00365

[Members]
- D04624  Isoconazole (USAN/INN)
- D01480  Isoconazole nitrate (JAN)  <JP>

[Comment]
- ATC code: D01AC05 G01AF07
